DCLK3
Organism: Homo sapiens
Identifier: Q9C098
Protein name: Serine/threonine-protein kinase DCLK3

Regulation collected from pathway and interaction resources:
1. ADM (Pro-adrenomedullin) acts on DCLK3 [Cellinker; PMID 30139742]
2. ADM2 (Protein ADM2) acts on DCLK3 [Cellinker; PMID 30139742]
3. CALCA (Calcitonin) acts on DCLK3 [Cellinker; PMID 30139742]
4. CALCA (Calcitonin gene-related peptide 1) acts on DCLK3 [Cellinker; PMID 30139742]
5. FOXP3 (Forkhead box protein P3) regulates transcription of DCLK3 [HTRIdb; PMID 20554955]

Intercellular roles and location: adhesion, cell adhesion, intracellular, plasma membrane, receptor, transmembrane, transmembrane predicted